Terpenoid biosynthesis in Panax ginseng (Korean ginseng)

Class: Secondary metabolite biosynthesis

Member: Dammarenediol 12-hydroxylase, gene CYP716A47, UniProt H2DH16, EC 1.14.14.120
  dammarenediol-II + reduced [NADPH--hemoprotein reductase] + O2 => (20S)-protopanaxadiol + oxidized [NADPH--hemoprotein reductase] + H2O + H(+) [RHEA:38579] PMID:22039120, PMID:29509695
  (20S)-20-O-(beta-D-glucosyl)-3-hydroxydammarene + reduced [NADPH--hemoprotein reductase] + O2 => (20S)-ginsenoside C-K + oxidized [NADPH--hemoprotein reductase] + H2O + H(+) [RHEA:59496] PMID:24603359
  Cofactors: heme
  Location: Membrane; Single-pass membrane protein
  Evidence for the pathway: curator inference
Member: Beta-amyrin 28-monooxygenase, gene CYP716A52v2, UniProt I7C6E8, EC 1.14.14.126
  beta-amyrin + 3 reduced [NADPH--hemoprotein reductase] + 3 O2 = oleanolate + 3 oxidized [NADPH--hemoprotein reductase] + 4 H2O + 4 H(+) [RHEA:43068] PMID:24092881
  Cofactors: heme
  Location: Membrane; Single-pass membrane protein
  Function: Component of the oleanane-type triterpene saponins (e.g. ginsenosides or panaxosides) biosynthetic pathway (PubMed:29378087). Catalyzes the carboxylation of beta-amyrin at the C-28 position to form oleanolic acid during ginsenoside biosynthesis, a class of tetracyclic triterpenoid saponins.
  Evidence for the pathway: curator inference
Member: Protopanaxadiol 6-hydroxylase, gene CYP716A53v2, UniProt I7CT85, EC 1.14.14.121
  (20S)-protopanaxadiol + reduced [NADPH--hemoprotein reductase] + O2 = (20S)-protopanaxatriol + oxidized [NADPH--hemoprotein reductase] + H2O + H(+) [RHEA:22272] PMID:22875608
  Cofactors: heme
  Regulation: Activated by N,N'-dicyclohexylcarbodiimide (DCCD) thus leading to increased ginsenosides accumulation.
  Location: Membrane; Single-pass membrane protein
  Function: Component of the dammarane-type triterpene saponins (e.g. PPT-type ginsenosides or panaxosides) biosynthetic pathway (PubMed:27746309, PubMed:29378087). Catalyzes the formation of protopanaxatriol from protopanaxadiol during ginsenoside biosynthesis, a class of tetracyclic triterpenoid saponins.
  Evidence for the pathway: curator inference
Member: Dammarenediol II synthase, gene DDS, UniProt Q08IT1, EC 4.2.1.125
  (S)-2,3-epoxysqualene + H2O => dammarenediol-II [RHEA:30855] PMID:17088293, PMID:23484102
  Location: Endoplasmic reticulum membrane; Single-pass membrane protein
  Function: Component of the dammarane-type triterpene saponins (e.g. ginsenosides or panaxosides) biosynthetic pathway (PubMed:17088293, PubMed:23484102, PubMed:25981048, PubMed:27746309, PubMed:29378087). Oxydosqualene cyclase that produces specifically the 20S isomer of the triterpene dammarenediol II (PubMed:17088293, PubMed:23484102, PubMed:25981048).
  Evidence for the pathway: curator inference
Member: Cycloartenol Synthase, gene OSCPNX1, UniProt O82139, EC 5.4.99.8
  (S)-2,3-epoxysqualene = cycloartenol [RHEA:21308] PMID:9746369
  Location: Membrane; Single-pass membrane protein
  Function: Component of the phytosterols biosynthetic pathways (Probable). Oxidosqualene cyclase converting oxidosqualene to cycloartenol (PubMed:9746369).
  Evidence for the pathway: curator inference
Member: Beta-amyrin synthase 1, gene OSCPNY1, UniProt O82140, EC 5.4.99.39
  (S)-2,3-epoxysqualene => beta-amyrin [RHEA:31007] PMID:9746369, PMID:29509695
  Location: Endoplasmic reticulum membrane; Peripheral membrane protein
  Function: Component of the oleanane-type triterpene saponins biosynthetic pathway (PubMed:15821288, PubMed:29378087). Oxidosqualene cyclase converting oxidosqualene into beta-amyrin, generating five rings and eight asymmetric centers in a single transformation (PubMed:9746369).
  Evidence for the pathway: curator inference
Member: Beta-amyrin synthase 2, gene OSCPNY2, UniProt O82146, EC 5.4.99.39
  (S)-2,3-epoxysqualene => beta-amyrin [RHEA:31007] PMID:29509695
  Location: Endoplasmic reticulum membrane; Peripheral membrane protein
  Evidence for the pathway: curator inference
Member: UDP-glycosyltransferase 1, gene UGT1, UniProt A0A068J840, EC 2.4.1.363
  (20S)-protopanaxadiol + UDP-alpha-D-glucose => (20S)-ginsenoside C-K + UDP + H(+) [RHEA:57976] PMID:24603359, PMID:26032089
  (20S)-ginsenoside Rg3 + UDP-alpha-D-glucose => (20S)-ginsenoside Rd + UDP + H(+) [RHEA:57984] PMID:26032089
  (20S)-ginsenoside Rh2 + UDP-alpha-D-glucose => (20S)-ginsenoside F2 + UDP + H(+) [RHEA:57988] PMID:26032089
  (20S)-protopanaxatriol + UDP-alpha-D-glucose => (20S)-ginsenoside F1 + UDP + H(+) [RHEA:57980] PMID:26032089
  dammarenediol-II + UDP-alpha-D-glucose => (20S)-20-O-(beta-D-glucosyl)-3-hydroxydammarene + UDP + H(+) [RHEA:59044] PMID:24603359, PMID:26032089
  Evidence for the pathway: curator inference
Member: UDP-glycosyltransferase 100, gene UGT100, UniProt A0A0K0PVW1, EC 2.4.1.367
  (20S)-protopanaxadiol + UDP-alpha-D-glucose => (20S)-ginsenoside C-K + UDP + H(+) [RHEA:57976] PMID:26032089
  (20S)-protopanaxatriol + UDP-alpha-D-glucose => (20S)-ginsenoside Rh1 + UDP + H(+) [RHEA:58952] PMID:26032089
  (20S)-ginsenoside F1 + UDP-alpha-D-glucose => (20S)-ginsenoside Rg1 + UDP + H(+) [RHEA:58008] PMID:26032089
  Function: Component of the dammarane-type triterpene saponins (e.g. PPT-type ginsenosides or panaxosides) biosynthetic pathway (PubMed:26032089, PubMed:27746309, PubMed:29378087). Glycosyltransferase that catalyzes the biosynthesis of ginsenoside Rh1 from protopanaxatriol (PPT) and the conversion of ginsenoside F1 to ginsenoside Rg1 (PubMed:26032089, PubMed:27746309).
  Evidence for the pathway: curator inference
Member: UDP-glycosyltransferase 101, gene UGT101, UniProt A0A0K0PVM5, EC 2.4.1.363, 2.4.1.366
  (20S)-protopanaxadiol + UDP-alpha-D-glucose => (20S)-ginsenoside C-K + UDP + H(+) [RHEA:57976] PMID:26032089
  (20S)-ginsenoside Rg3 + UDP-alpha-D-glucose => (20S)-ginsenoside Rd + UDP + H(+) [RHEA:57984] PMID:26032089
  (20S)-protopanaxatriol + UDP-alpha-D-glucose => (20S)-ginsenoside F1 + UDP + H(+) [RHEA:57980] PMID:26032089
  (20S)-ginsenoside F1 + UDP-alpha-D-glucose => (20S)-ginsenoside Rg1 + UDP + H(+) [RHEA:58008] PMID:26032089
  Evidence for the pathway: curator inference
Member: UDP-glucosyltransferase 102, gene UGT102, UniProt A0A0K0PVL0, EC 2.4.1.-
  Function: Probable component of the triterpene saponins (e.g. ginsenosides) biosynthetic pathway (PubMed:26032089). No detectable activity toward protopanaxatriol (PPT) (PubMed:26032089).
  Evidence for the pathway: curator inference
Member: UDP-glucosyltransferase 103, gene UGT103, UniProt A0A0K0PVL3, EC 2.4.1.366
  (20S)-ginsenoside F1 + UDP-alpha-D-glucose => (20S)-ginsenoside Rg1 + UDP + H(+) [RHEA:58008] PMID:26032089
  Evidence for the pathway: curator inference
Member: UDP-glucosyltransferase 29, gene UGT29, UniProt A0A0A6ZFY4, EC 2.4.1.365
  (20S)-ginsenoside F2 + UDP-alpha-D-glucose => (20S)-ginsenoside Rd + UDP + H(+) [RHEA:58004] PMID:25320211
  (20S)-ginsenoside Rh2 + UDP-alpha-D-glucose => (20S)-ginsenoside Rg3 + UDP + H(+) [RHEA:58000] PMID:25320211, PMID:25769286
  Function: Component of the dammarane-type triterpene saponins (e.g. PPD-type ginsenosides or panaxosides) biosynthetic pathway (PubMed:25320211, PubMed:25769286, PubMed:27746309, PubMed:29378087). Glycosyltransferase that catalyzes the conversion of ginsenoside Rh2 to ginsenoside Rg3 (PubMed:25320211, PubMed:25769286, PubMed:27746309). Triggers the biosynthesis of ginsenoside Rd from ginsenoside F2 (PubMed:25320211).
  Evidence for the pathway: curator inference
Member: UDP-glucosyltransferase 45, gene UGT45, UniProt A0A0D5ZDC8, EC 2.4.1.-
  (20S)-protopanaxadiol + UDP-alpha-D-glucose => (20S)-ginsenoside Rh2 + UDP + H(+) [RHEA:57996] PMID:25769286
  Evidence for the pathway: curator inference
Member: UDP-glycosyltransferase 71A27, gene UGT71A27, UniProt A0A0A7HB61, EC 2.4.1.363
  (20S)-protopanaxadiol + UDP-alpha-D-glucose => (20S)-ginsenoside C-K + UDP + H(+) [RHEA:57976] PMID:25320211
  Evidence for the pathway: curator inference
Member: UDP-glucosyltransferase 74AE2, gene UGT74AE2, UniProt A0A0A6ZFR4, EC 2.4.1.364
  (20S)-ginsenoside C-K + UDP-alpha-D-glucose => (20S)-ginsenoside F2 + UDP + H(+) [RHEA:57992] PMID:25320211
  (20S)-protopanaxadiol + UDP-alpha-D-glucose => (20S)-ginsenoside Rh2 + UDP + H(+) [RHEA:57996] PMID:25320211
  Evidence for the pathway: curator inference
